Organism: Bos taurus
Type: enzyme
EC: 7.2.2.10
General function: Inorganic ion transport and metabolism
Specific function: This magnesium-dependent enzyme catalyzes the hydrolysis of ATP coupled with the transport of calcium.

## Associated metabolites
Calcium; Magnesium; ADP; Phosphate

Protein: Calcium-transporting ATPase type 2C member 1 (gene ATP2C1, UniProt P57709, BMDBP00153)